Possible Homo sapiens genes, matched automatically to the figure's text: PFKFB4, PFKFB3, F2

Caption: Tumor cells maintain high-throughput glycolysis flux via variable mechanisms. Increasing glucose transporters and hexokinase activity result in increased intracellular concentrations of F2, 6BP and activated PFK-1. PFK-1 can be activated by F2, 6BP while it is not sensitive to be inhibited by increasing level of ATP, which leads to a sustained positive feedback. Meanwhile, PFKFB3 presents strong kinase activity and promotes the synthesis of F2, 6BP, which subsequently activates PFK-1 and upregulates glycolysis flux. Besides that, not only those lactic acid in mitochondrion will be transported out and be kept away from TAC, but also lactic acid located in cytoplasm is blocked by LDH and single carboxylate transport protein from re-entering the biological oxidation pathway. Finally, also a number of tumor-related genes, such as MYC, HIF, the P53 and so on are involved in the formation of this abnormal metabolic pattern of tumor cells. Abbreviations: glucose-6-phosphate (G6P), fructose-6-phosphate (F6P),fructose-1, 6-bisphosphate (F1, 6BP), fructose-2, 6-bisphosphate (F2, 6BP),phosphofructokinase-1 (PFK-1), nicotinamide adenine dinucleotide (NAD), reactive oxygen species (ROS), lactate dehydrogenase (LDH), phosphoenolpyruvic acid (PEP), pyruvate kinase (PK), tricarboxylic acid cycle (TAC).
Paper: The molecular basis of targeting PFKFB3 as a therapeutic strategy against cancer. Luo Lu, et al. Oncotarget. 2017 Sep 5;8(37):62793-62802. PMC5617549, Figure 1
Pathway figure: Molecular basis of targeting PFKFB3 as a therapeutic strategy against cancer
